# Targets of AFT1

Organism: Saccharomyces cerevisiae S288C
Source: Saccharomyces Genome Database

Activated targets (8):
- RNR1 (YER070W), ribonucleotide-diphosphate reductase subunit RNR1: cellular response to iron ion starvation
- FTR1 (YER145C), high-affinity iron permease FTR1: Northern assay, cellular response to selenite ion
- ARN2 (YHL047C), siderophore transporter: Northern assay, cellular response to selenite ion
- IXR1 (YKL032C), DNA-binding transcription repressor IXR1: cellular response to iron ion starvation
- MRS4 (YKR052C), Fe(2+) transporter: cellular response to iron ion starvation
- FET3 (YMR058W), ferroxidase FET3: Northern assay, cellular response to selenite ion
- MMT1 (YMR177W), Mmt1p: cellular response to iron ion starvation
- MMT2 (YPL224C), Mmt2p: cellular response to iron ion starvation

Regulator gene: YGL071W, DNA-binding transcription factor AFT1
